A human disease entry

Genes:
(HD) HTT (CAG repeat expansion) (huntingtin)

Networks:
this disease (nt06461)
Pathways of neurodegeneration (nt06466)

Drugs:
Tetrabenazine
Deutetrabenazine

The disease described above: Huntington disease
KEGG disease H00059
Category: Neurodegenerative disease

Huntington disease (HD) is an autosomal-dominant neurodegenerative disorder that primarily affects medium spiny striatal neurons (MSN). The symptoms are choreiform, involuntary movements, personality changes and dementia. HD is caused by a CAG repeat expansion in the IT15 gene, which results in a long stretch of polyglutamine (polyQ) close to the amino-terminus of the HD protein huntingtin (Htt). Mutant Htt (mHtt) has effects both in the cytoplasm and in the nucleus. Full-length Htt is cleaved by proteases in the cytoplasm, leading to the formation of cytoplasmic and neuritic aggregates. mHtt also alters vesicular transport and recycling, causes cytosolic and mitochondrial Ca2+  overload, triggers endoplasmic reticulum stress through proteasomal dysfunction, and impairs autophagy function, increasing neuronal death susceptibility. N-terminal fragments containing the polyQ stretch translocate to the nucleus where they impair transcription and induce neuronal death.

Disease pathway maps:
Huntington disease (hsa05016)

Classification:
Human diseases in ICD-11 classification > 08 Diseases of the nervous system > Movement disorders > 8A01  Choreiform disorders

Comment:
Disease class: polyglutamine disease
Affected region: caudate nucleus, globus pallidus, thalamus, hippocampus
Microscopic lesion: neuronal intranuclear inclusions

Cross-references:
ICD-11: 8A01.10
ICD-10: G10
MeSH: D006816
OMIM: 143100

References:
Imarisio S et al. Huntington's disease: from pathology and genetics to potential therapies. Biochem J 412:191-209 (2008) doi:10.1042/BJ20071619
Spires TL and Hannan AJ. Molecular mechanisms mediating pathological plasticity in Huntington's disease and Alzheimer's disease. J Neurochem 100:874-82 (2007) doi:10.1111/j.1471-4159.2006.04275.x
Gusella JF and Macdonald ME. Huntington's disease: seeing the pathogenic process through a genetic lens. Trends Biochem Sci 31:533-40 (2006) doi:10.1016/j.tibs.2006.06.009
Gardian G and Vecsei L. Huntington's disease: pathomechanism and therapeutic perspectives. J Neural Transm 111:1485-94 (2004) doi:10.1007/s00702-004-0201-4
A novel gene containing a trinucleotide repeat that is expanded and unstable on Huntington's disease chromosomes. The Huntington's Disease Collaborative Research Group. Cell 72:971-83 (1993) PMID:8458085 [HD]
